Intracellular cholesterol transport ER to PM by STARD5 in renal tubular cells (Human)
Organism: Homo sapiens
Type: Gene Ontology causal activity model
Gene products: STARD5

Activities:
1. cholesterol transfer activity, enabled by STARD5 [sequence similarity: GO_REF:0000024]
   cholesterol (located in rough endoplasmic reticulum) => cholesterol (located in membrane) [PMID 18403318]
   occurs in: cytosol (part of renal tubule) [GO_REF:0000024]
   part of: cholesterol import (part of intracellular cholesterol transport (part of cellular response to stress)) [GO_REF:0000024]